MNXR192115: ITP:D-hexose 6-phosphotransferase

Reaction: ITP (MNXM1103428) + D-sorbitol (MNXM736685) = IDP (MNXM1104559) + H(+) (MNXM1) + D-mannitol 1-phosphate (MNXM90126)
Mass and charge balanced.
Compounds:
- ITP (MNXM1103428; chebi:61402), C10H11N4O14P3, charge -4, SMILES O=C1NC=NC2=C1N=CN2[C@@H]1O[C@H](COP(=O)([O-])OP(=O)([O-])OP(=O)([O-])[O-])[C@@H](O)[C@H]1O
- D-sorbitol (MNXM736685; chebi:17924), C6H14O6, charge 0, SMILES OC[C@@H](O)[C@@H](O)[C@H](O)[C@@H](O)CO
- IDP (MNXM1104559; chebi:58280), C10H11N4O11P2, charge -3, SMILES O=C1NC=NC2=C1N=CN2[C@@H]1O[C@H](COP(=O)([O-])OP(=O)([O-])[O-])[C@@H](O)[C@H]1O
- H(+) (MNXM1; mnx:PROTON), H, charge 1, SMILES [H+]
- D-mannitol 1-phosphate (MNXM90126; chebi:61381), C6H13O9P, charge -2, SMILES O=P([O-])([O-])OC[C@@H](O)[C@@H](O)[C@H](O)[C@H](O)CO
EC numbers: 2.7.1.1 (hexokinase)

The same reaction in each source database:
- ModelSEED rxn02059 (ITP:D-hexose 6-phosphotransferase; R02867): ITP + Sorbitol = H+ + IDP + D-glucitol 6-phosphate
